a chalcone synthase (cpd48657) in ModelSEED biochemistry

formula C14H26N3O8PR2S, charge 0; SMILES *[NH2+][C@@H](COP(=O)([O-])OCC(C)(C)[C@@H](O)C(=O)NCCC(=O)NCCS)C(*)=O

MetaCyc Chalcone-Synthase

Formed in:
- (8E)-3,5,7-trioxo-9-phenylnon-8-enoyl-[chalcome synthase] <=> Pinocembrin chalcone + a chalcone synthase (rxn57366)
Consumed in:
- 3 H+ + 3 Malonyl-CoA + Cinnamoyl-CoA + a chalcone synthase <=> 4 CoA + 3 CO2 + (8E)-3,5,7-trioxo-9-phenylnon-8-enoyl-[chalcome synthase] (rxn58473)